Putative inhibitory pathway of BIOGF1K-mediated antiphotoaging events
Photoaging protective effects of BIOGF1K, a compound-K-rich fraction prepared from Panax ginseng. Yo Han Hong, et al. J Ginseng Res. 2018 Jan;42(1):81-89. PMC5766695, F6

Putative inhibitory pathway of BIOGF1K-mediated antiphotoaging events. AP-1, activator protein-1; COX-2, cyclo-oxygenase-2; ERK, extracellular response kinase; JNK, c-Jun N-terminal kinase; MAPKK, mitogen-activated protein kinase kinase; MMP, matrix metalloproteinase.
